Left side:
- N(6),N(6),N(6)-trimethyl-L-lysyl(4)-[histone H3]: GENERIC:15537; reactive part N(6),N(6),N(6)-trimethyl-L-lysine residue (CHEBI:61961, position 4)
- 2-oxoglutarate [2-oxoglutarate(2−)]: CHEBI:16810; formula C5H4O5, charge -2; SMILES O=C([O-])CCC(=O)C(=O)[O-]
- O2 [dioxygen]: CHEBI:15379; formula O2, charge 0; SMILES O=O
Right side:
- N(6),N(6)-dimethyl-L-lysyl(4)-[histone H3]: GENERIC:15540; reactive part N(6),N(6)-dimethyl-L-lysine residue (CHEBI:61976, position 4)
- formaldehyde: CHEBI:16842; formula CH2O, charge 0; SMILES C=O
- succinate [succinate(2−)]: CHEBI:30031; formula C4H4O4, charge -2; SMILES O=C([O-])CCC(=O)[O-]
- CO2 [carbon dioxide]: CHEBI:16526; formula CO2, charge 0; SMILES O=C=O
Reaction SMILES (left to right): *N[C@@H](CCCC[N+](C)(C)C)C(*)=O.O=C([O-])CCC(=O)C(=O)[O-].O=O>>*N[C@@H](CCCC[NH+](C)C)C(*)=O.[H]C([H])=O.O=C([O-])CCC(=O)[O-].O=C=O
Status: approved, chemically balanced.

Enzymes curated in Swiss-Prot (5 proteins, 1 organisms):
- Arabidopsis thaliana (Mouse-ear cress): JMJ16, Putative lysine-specific demethylase JMJ16 (C0SUT9; physiological direction left-to-right; experimental; PMID:30712008, PMID:32572214); JMJ17, Lysine-specific demethylase JMJ17 (F4I240; physiological direction left-to-right; experimental; PMID:31038749); JMJ18, Lysine-specific demethylase JMJ18 (F4I6G4; physiological direction left-to-right; experimental; PMID:22536163); JMJ15, Lysine-specific demethylase JMJ15 (O64752; physiological direction left-to-right; experimental; PMID:22555401); JMJ14, Lysine-specific demethylase JMJ14 (Q8GUI6; physiological direction left-to-right; experimental; PMID:19946624, PMID:20177424, PMID:20202164, PMID:29233856)

Literature: PMID:17310255, PMID:22555401, PMID:17320163, PMID:17320160, PMID:17320161

These participants make up RHEA:60212: N(6),N(6),N(6)-trimethyl-L-lysyl(4)-[histone H3] + 2-oxoglutarate + O2 = N(6),N(6)-dimethyl-L-lysyl(4)-[histone H3] + formaldehyde + succinate + CO2
Cross-references: MetaCyc RXN-20622
Comment: RHEA:60212 part of RHEA:60208
Specific form of: N(6),N(6),N(6)-trimethyl-L-lysyl-[protein] + 2-oxoglutarate + O2 = N(6),N(6)-dimethyl-L-lysyl-[protein] + formaldehyde + succinate + CO2 (RHEA:61952)
